Organism: Homo sapiens
Source: DisGeNet, disease

Members (11):
1. ADORA1, ATM, CCN2, CYP2D6, FGF2, FOSB, MAOA, MYOD1, OGG1, PON1, SIGMAR1

Category: Prenatal Exposure Delayed Effects